Organisms with evidence: Pseudomonas protegens Pf-5
Source: MetaCyc
The source copy stores no step order; order and directions below are inferred from shared metabolites.

Reactions in order:
1. a 1H-pyrrole-2-carbonyl-[PltL prolyl-carrier protein] + chloride + oxygen + FADH2 => a 5-chloro-1H-pyrrole-2-carbonyl-[PltL prolyl-carrier protein] + 2 H2O + FAD
   enzyme: pyrrolyl-2-carboxyl-S-[peptidyl-carrier protein] chlorinase [Pseudomonas protegens], encoded by pltA (PFL_2787)
   follows step 7
2. a 5-chloro-1H-pyrrole-2-carbonyl-[PltL prolyl-carrier protein] + chloride + oxygen + FADH2 => a 4,5-dichloro-1H-pyrrole-2-carbonyl-[PltL prolyl-carrier protein] + 2 H2O + FAD
   enzyme: pyrrolyl-2-carboxyl-S-[peptidyl-carrier protein] chlorinase [Pseudomonas protegens], encoded by pltA (PFL_2787)
3. a 4,5-dichloro-1H-pyrrole-2-carbonyl-[PltL prolyl-carrier protein] + 3 malonyl-CoA + NADPH + 4 H+ => a 7-(4,5-dichloro-1H-pyrrol-2-yl)-3-hydroxy-5,7-dioxoheptanoyl-[PltL prolyl-carrier protein] + 3 coenzyme A + NADP+ + 3 CO2 (EC 2.3.1.-)
   enzyme: pyoluteorin synthase [Pseudomonas protegens], encoded by pltC (Q4KCY8) + pltB (Q4KCY9)
4. a 7-(4,5-dichloro-1H-pyrrol-2-yl)-3-hydroxy-5,7-dioxoheptanoyl-[PltL prolyl-carrier protein] => pyoluteorin + a holo-[PltL prolyl-carrier protein] + H2O (EC 3.1.2.-)
   enzyme: dichloro-pyrrolyl-2-carboxyl-S-[PltL peptidyl-carrier protein] thioesterase [Pseudomonas protegens], encoded by pltG (Q4KCY4)
5. L-proline + ATP + H+ => (L-prolyl)adenylate + diphosphate
   enzyme: L-proline--[PltL peptidyl-carrier protein] ligase [Pseudomonas protegens], encoded by pltF (PFL_2792)
6. (L-prolyl)adenylate + a holo-[PltL prolyl-carrier protein] => an L-prolyl-[PltL prolyl-carrier protein] + AMP + H+
   enzyme: L-proline--[PltL peptidyl-carrier protein] ligase [Pseudomonas protegens], encoded by pltF (PFL_2792)
   follows step 4
7. an L-prolyl-[PltL prolyl-carrier protein] + 2 oxidized electron-transfer flavoprotein + H+ => a 1H-pyrrole-2-carbonyl-[PltL prolyl-carrier protein] + 2 reduced electron-transfer flavoprotein (EC 1.3.8.14)
   enzyme: L-prolyl-S-peptidyl-carrier protein dehydrogenase [Pseudomonas protegens], encoded by pltE (PFL_2791); cofactors: FAD

Genes (6): pltA, pltC, pltB, pltG, pltF, pltE

Pathway name: pyoluteorin biosynthesis

Identifier: PWY-7930
Pathway class: Halogenated Aromatic Compound Biosynthesis
Expected taxonomic range: Bacteria
